A pathway in Homo sapiens.

Steps of the pathway (the order is not curated; it follows the arrows of the diagram):
1. MET:NRP1:HGF complex stimulates (AKT1 {P}, AKT3 {P}, AKT2 {P}) (PMID 26795388)
2. MET:NRP1:HGF complex stimulates (MEK1 (MAP2K1) {P}, MEK2 (MAP2K2) {P})
3. (AKT1 {P}, AKT3 {P}, AKT2 {P}) -| p27 (CDKN1B) (PMID 31572065, 26795388)
4. p27 (CDKN1B) -| cyclin E1 (CCNE1):CDK2:cyclin E2 (CCNE2) complex (PMID 26795388)
5. cyclin E1 (CCNE1):CDK2:cyclin E2 (CCNE2) complex -> Cell proliferation Metastasis (PMID 31572065, 26795388)
6. (MEK1 (MAP2K1) {P}, MEK2 (MAP2K2) {P}) stimulates (ERK1 (MAPK3) {P}, ERK2 (MAPK1) {P}) (PMID 26795388, 30216699, 20104017)
7. (ERK1 (MAPK3) {P}, ERK2 (MAPK1) {P}) -> Cell proliferation Metastasis (PMID 30216699)
8. Zinc:ZIP4 (SLC39A4) complex stimulates MMP2 (PMID 20104017)
9. Zinc:ZIP4 (SLC39A4) complex stimulates MMP9 (PMID 20104017)
10. Zinc:ZIP4 (SLC39A4) complex stimulates VEGF Receptor; VEGF (VEGFR1 (FLT1):VEGFA:NRP1:VEGFR2 (KDR) complex) (PMID 20104017)
11. VEGF Receptor; VEGF (VEGFR1 (FLT1):VEGFA:NRP1:VEGFR2 (KDR) complex) stimulates (AKT1 {P}, AKT3 {P}, AKT2 {P}) (PMID 26209534)
12. VEGF Receptor; VEGF (VEGFR1 (FLT1):VEGFA:NRP1:VEGFR2 (KDR) complex) stimulates FAK (PTK2) {P}:SRC complex (PMID 30216699, 26795388)
13. VEGF Receptor; VEGF (VEGFR1 (FLT1):VEGFA:NRP1:VEGFR2 (KDR) complex) stimulates PI3K
14. VEGF Receptor; VEGF (VEGFR1 (FLT1):VEGFA:NRP1:VEGFR2 (KDR) complex) stimulates NFKB1:NFKB2:RELA:RELB:REL complex (PMID 30216699)
15. FAK (PTK2) {P}:SRC complex stimulates p130Cas (BCAR1) (PMID 30216699)
16. p130Cas (BCAR1) stimulates Cell proliferation Metastasis (PMID 30216699)
17. PI3K stimulates (AKT1 {P}, AKT3 {P}, AKT2 {P})
18. PI3K -| SMAD2 {P}:SMAD4:SMAD3 {P} complex
19. PI3K -> Migration, Invasion (PMID 19909241)
20. SMAD2 {P}:SMAD4:SMAD3 {P} complex stimulates SNAI1 (PMID 31572065)
21. SNAI1 -| CDH1 (CHD1) (PMID 31572065)
22. SNAI1 stimulates CDH2 (CHD2) (PMID 31572065)
23. CDH1 (CHD1) -| Epithelial-mesenchymal transition (EMT) (PMID 31572065)
24. CDH2 (CHD2) stimulates Epithelial-mesenchymal transition (EMT) (PMID 31572065)
25. NFKB1:NFKB2:RELA:RELB:REL complex -| SMAD2 {P}:SMAD4:SMAD3 {P} complex (PMID 30216699)
26. NFKB1:NFKB2:RELA:RELB:REL complex stimulates Migration, Invasion (PMID 30216699)
27. PLXNA2:SEMA3A:PLXNA4:NRP1:PLXNA1 complex stimulates Axon guidance (PMID 30216699)
28. PLXNA2:SEMA3A:PLXNA4:NRP1:PLXNA1 complex stimulates RAC1 (PMID 17631638)
29. PLXNA2:SEMA3A:PLXNA4:NRP1:PLXNA1 complex stimulates GSK3 (GSK3A) (PMID 17631638)
30. PLXNA2:SEMA3A:PLXNA4:NRP1:PLXNA1 complex stimulates (ERK1 (MAPK3) {P}, ERK2 (MAPK1) {P}) (PMID 17631638)
31. NRP1 [nucleus] drives transcription or translation of NRP1 (inhibited by MiR-141 (MIR141); PMID 31572065)
32. EGF:EGFR:NRP1 complex stimulates (AKT1 {P}, AKT3 {P}, AKT2 {P}) (PMID 26795388)
33. EGF:EGFR:NRP1 complex stimulates (MEK1 (MAP2K1) {P}, MEK2 (MAP2K2) {P}) (PMID 26795388, 30216699, 20104017)
34. TGF-beta Receptor; TGF-beta (TGFBR1 {P}:TGFB3:TGFB1:NRP1:TGFB2:TGFBR2 {P}:TGFBR3 {P} complex) stimulates SMAD2 {P}:SMAD4:SMAD3 {P} complex (PMID 31572065, 30216699)
35. SMAD2 {P} stimulates (COL1A2, COL1A1) (PMID 27542226)
36. SMAD2 {P} stimulates CTGF (CCN2) (PMID 27542226)
37. SMAD2 {P} stimulates SNAI2 (PMID 27542226)
38. (COL1A2, COL1A1) stimulates Fibrosis (PMID 27542226)
39. (COL1A2, COL1A1) stimulates Epithelial-mesenchymal transition (EMT) (PMID 27542226)
40. CTGF (CCN2) -| CDH5:CD31 (PECAM1) complex (PMID 27542226)
41. CDH5:CD31 (PECAM1) complex stimulates Fibrosis (PMID 27542226)
42. CDH5:CD31 (PECAM1) complex stimulates Epithelial-mesenchymal transition (EMT) (PMID 27542226)

Gene products (55): AKT1, RAC1, SMAD2, EGF, NRP1, PLXNA2, MET, SMAD4, AKT3, COL1A2, SNAI1, MAP2K1, CDH5, NFKB1, MMP9, SEMA3A, PLXNA4, CCNE1, CDK2, SLC39A4, PECAM1, MAPK3, CDKN1B, CHD1, MMP2, SMAD3, HGF, CHD2, GSK3A, PTK2, MIR141, AKT2, PLXNA1, EGFR, MAPK1, MAP2K2, SRC, BCAR1, TGFBR1, TGFB3, TGFB1, TGFB2, TGFBR2, TGFBR3, SNAI2, CCN2, COL1A1, FLT1, VEGFA, KDR, NFKB2, RELA, RELB, REL, CCNE2

Small molecules: Zinc

Pathway name: NRP1-triggered signaling in pancreatic cancer
Homo sapiens pathway, WikiPathways WP5144
Classified as: pancreatic adenocarcinoma; signaling pathway; disease pathway; cancer pathway

This pathway model provides a holistic overview of the various signalling pathways which promote pancreatic cancer with the direct involvment of neuropilin 1, commonly known as NRP1. The multifaceted role of NRP1 in pancreatic ductal adenocarcinoma (PDAC) constitutes it as a promising therapeutic target for the fatal disease. The curation of the model was conducted by using the review done by Matkar et al. as a starting point and combining information gathered by several other studies investigating this particular phenomenon.

Diagram labels: NRP1 regulation; Nucleus; Cell cycle regulation; EMT regulation
Literature for components:
- AKT1 {P}: PMID 31572065
- MET: PMID 31572065, 17974973
- NRP1: PMID 31572065
- PI3K: PMID 30216699
- p27 (CDKN1B): PMID 31572065, 17974973
- HGF: PMID 30216699, 17974973
References:
- Matsushita A et al. (2007) Hepatocyte growth factor-mediated cell invasion in pancreatic cancer cells is dependent on neuropilin-1. Cancer Res. PMID 17974973
- Ma L et al. (2019) The miR-141/neuropilin-1 axis is associated with the clinicopathology and contributes to the growth and metastasis of pancreatic cancer. Cancer Cell Int. PMID 31572065
- Prud'homme GJ et al. (2012) Neuropilins are multifunctional coreceptors involved in tumor initiation, growth, metastasis and immunity. Oncotarget. PMID 22948112
- Yoshida A et al. (2015) VEGF-A/NRP1 stimulates GIPC1 and Syx complex formation to promote RhoA activation and proliferation in skin cancer cells. Biol Open. PMID 26209534
- Zhu H et al. (2018) Neuropilin-1 regulated by miR-320 contributes to the growth and metastasis of cholangiocarcinoma cells. Liver Int. PMID 28618167
- Lu D et al. (2021) Architecture of the Sema3A/PlexinA4/Neuropilin tripartite complex. Nat Commun. PMID 34039996
- Li L et al. (2016) Neuropilin-1 is associated with clinicopathology of gastric cancer and contributes to cell proliferation and migration as multifunctional co-receptors. J Exp Clin Cancer Res. PMID 26795388
- Matkar PN et al. (2016) Novel regulatory role of neuropilin-1 in endothelial-to-mesenchymal transition and fibrosis in pancreatic ductal adenocarcinoma. Oncotarget. PMID 27542226
- Donahue T et al. (2010) The ZIP4 pathway in pancreatic cancer. Cancer Biol Ther. PMID 20104017
- Müller MW et al. (2007) Association of axon guidance factor semaphorin 3A with poor outcome in pancreatic cancer. Int J Cancer. PMID 17631638
- Zachary IC et al. (2009) The role of neuropilins in cell signalling. Biochem Soc Trans. PMID 19909241
- Matkar PN et al. (2018) Jack of many trades: Multifaceted role of neuropilins in pancreatic cancer. Cancer Med. PMID 30216699